Pathway: spermidine biosynthesis
Organism: Xanthomonas campestris pv. campestris (strain ATCC 33913 / DSM 3586 / NCPPB 528 / LMG 568 / P 25)

Class: Amine and polyamine biosynthesis

Sub-pathway: spermidine from putrescine
Step 1 of 1: Polyamine aminopropyltransferase, gene speE (XCC3869), UniProt Q8P447, EC 2.5.1.16
  S-adenosyl 3-(methylsulfanyl)propylamine + putrescine = S-methyl-5'-thioadenosine + spermidine + H(+) [RHEA:12721]
  Location: Cytoplasm
  Function: Catalyzes the irreversible transfer of a propylamine group from the amino donor S-adenosylmethioninamine (decarboxy-AdoMet) to putrescine (1,4-diaminobutane) to yield spermidine.
  Evidence for the pathway: by sequence model
